RPAP1
Organism: Homo sapiens
Identifier: Q9BWH6
Protein name: RNA polymerase II-associated protein 1

Regulation collected from pathway and interaction resources:
Binding partners, no direction known: GPN2 [BioGRID, HINT; PMID 29661922, 33961781]; POLR2L [HINT, IntAct; PMID 32985767, 33961781, 25416956]

Intercellular roles and location: intracellular, transmembrane
NetPath pathways: Thymic stromal lymphopoietin (TSLP)